An enzyme class
Reactions measured:
- H2O + L-Arginine <-> L-Ornithine + Urea
- H2O + Agmatine <-> Urea + Putrescine
- H2O + Canavanine <-> Urea + L-Canaline
- H2O + L-Argininamide <-> Urea + L-Ornithinamide
- H2O + L-Argininic acid <-> Urea + L-2-Hydroxy-5-aminovalerate
- H2O + L-Homoarginine <-> L-Lysine + Urea
- H2O + 5-Thioguanidinovaleric acid <-> Urea + 5-Sulfanylpentanoic acid
- H2O + S-(4-Aminobutyl)isothiourea <-> Urea + 4-Aminobutane-1-thiol
- H2O + 4-Guanidino-2-nitrophenylacetate <-> Urea + 4-Amino-2-nitrophenylacetate
- H2O + 4-Guanidino-3-nitrobenzoic acid <-> Urea + 4-Amino-3-nitrobenzoic acid
- H2O + 1-Nitro-3-guanidinobenzene <-> Urea + 3-Nitroaniline
- H2O + L-Thioarginine <-> Urea + (2S)-2-Amino-5-mercaptopentanoate

EC 3.5.3.1, arginase (SABIO-RK enzyme)
Other names: L-arginine amidinohydrolase; arginine amidinase; canavanase; L-arginase; arginine transamidinase
Class: Hydrolases > Acting on carbon-nitrogen bonds, other than peptide bonds > In linear amidines